Enzyme: methylxanthine N3-demethylase
EC 1.14.13.179
Class: Oxidoreductases > Acting on paired donors, with incorporation or reduction of molecular oxygen > With NADH or NADPH as one donor, and incorporation of one atom of oxygen into the other donor
Systematic name: theobromine:oxygen oxidoreductase (N3-demethylating)
Also called: ndmB (gene name)

Reaction
  (1) theobromine + O2 + NAD(P)H + H+ = 7-methylxanthine + NAD(P)+ + H2O + formaldehyde
  (2) 3-methylxanthine + O2 + NAD(P)H + H+ = xanthine + NAD(P)+ + H2O + formaldehyde

Reactions in KEGG
  Caffeine + NADPH + Oxygen + H+ <=> 1,7-Dimethylxanthine + NADP+ + Formaldehyde + H2O (R07939)
  Caffeine + NADH + H+ + Oxygen <=> 1,7-Dimethylxanthine + NAD+ + Formaldehyde + H2O (R07954)
  Theophylline + NADH + H+ + Oxygen <=> 1-Methylxanthine + NAD+ + Formaldehyde + H2O (R07975)
  Theophylline + NADPH + H+ + Oxygen <=> 1-Methylxanthine + NADP+ + Formaldehyde + H2O (R07976)
  Theobromine + NADH + H+ + Oxygen <=> 7-Methylxanthine + NAD+ + Formaldehyde + H2O (R07961)
  Theobromine + NADPH + H+ + Oxygen <=> 7-Methylxanthine + NADP+ + Formaldehyde + H2O (R07962)
  3-Methylxanthine + NADH + H+ + Oxygen <=> Xanthine + NAD+ + Formaldehyde + H2O (R07967)
  3-Methylxanthine + NADPH + H+ + Oxygen <=> Xanthine + NADP+ + Formaldehyde + H2O (R07968)

Substrates
  theobromine; O2; NADH; NADPH; H+; 3-methylxanthine

Products
  7-methylxanthine; NAD+; NADP+; H2O; formaldehyde; xanthine

Pathways
  Caffeine metabolism (map00232)
  Metabolic pathways (map01100)
  Biosynthesis of secondary metabolites (map01110)
  Microbial metabolism in diverse environments (map01120)

Comment
  A non-heme iron oxygenase. The enzyme from the bacterium Pseudomonas putida shares an NAD(P)H-FMN reductase subunit with EC 1.14.13.178, methylxanthine N1-demethylase, and has higher activity with NADH than with NADPH [1]. Also demethylates caffeine and theophylline with lower efficiency. Forms part of the degradation pathway of methylxanthines.

Orthologs
  methylxanthine N3-demethylase (ndmB, K21723)

History
  EC 1.14.13.179 created 2013

References
  Summers RM et al. Characterization of a broad-specificity non-haem iron N-demethylase from Pseudomonas putida CBB5 capable of utilizing several purine alkaloids as sole carbon and nitrogen source. Microbiology 157:583-92 (2011) PMID:20966097
  Summers RM et al. Novel, highly specific N-demethylases enable bacteria to live on caffeine and related purine alkaloids. J Bacteriol 194:2041-9 (2012) PMID:22328667
